2,4-dihydroxy-3,5,6-trimethylbenzaldehyde biosynthetic gene cluster (FunBGCs FBGC00691)

Organism: Aspergillus niger ATCC 1015
Core enzymes: NR-PKS

Genes, in cluster order
- dtbA (ASPNIDRAFT_194381; EHA20911.1; 2650 aa, +): polyketide synthase DtbA

References: PMID 23368695, doi:10.1021/ol303328t